E430025E21Rik: innate immunity interactions
Curated in InnateDB. Organism: Mus musculus.

- Eed interacts with E430025E21Rik (physical association). coimmunoprecipitation, stem cell, embryo, PMID 24457600; affinity chromatography technology, PMID 24457600